Organism: Homo sapiens
Source: UniProt tissue, tissue

Members (4):
1. DNAH1, DNAH10, DNAH2, DNAH3

Category: Testis, 2 tissues containing axonemal structures